Zur - Desulfuromonadales
Desulfuromonadales, RegPrecise 3

Biological process: Zinc homeostasis
Effector: Zinc ion, (Zn2+)
Regulator family: FUR
Regulator type: Transcription factor
Regulation mode: repressor
Genomes: Geobacter uraniumreducens Rf4 (4 genes); Geobacter sulfurreducens PCA (4 genes); Geobacter sp. FRC-32 (4 genes); Geobacter sp. M21 (4 genes)
Most common sites: TAAAAAGAAATGATTTCTATTTA, TAAATGGAAATGATTTCTGTTTA, TAAAACGAAATCATTTCCATTTA

Regulated gene orthologs, most conserved first:
- zur (Zinc uptake regulation protein Zur): 4 of 4 genomes (Gura_0045, GSU2987, Geob_0042, GM21_3601)
- znuA (Zinc ABC transporter, periplasmic-binding protein ZnuA): 4 of 4 genomes (Gura_0046, GSU2986, Geob_0043, GM21_3600)
- znuC (Zinc ABC transporter, ATP-binding protein ZnuC): 4 of 4 genomes (Gura_0047, GSU2985, Geob_0044, GM21_3599)
- znuB (Zinc ABC transporter, inner membrane permease protein ZnuB): 4 of 4 genomes (Gura_0048, GSU2984, Geob_0045, GM21_3598)
